Nqo2: innate immunity interactions
Curated in InnateDB. Organism: Mus musculus.

- Nqo2 physically associates with Cebpa (physical association). anti bait coimmunoprecipitation, bone marrow, PMID 24142791